glucosyl-(heptosyl)2-Kdo2-lipid A-phosphate (cpd26539) in ModelSEED biochemistry

formula C130H229N2O59P3, charge -8, mass 2864.0; SMILES CCCCCCCCCCCCCC(=O)O[C@H](CCCCCCCCCCC)CC(=O)O[C@@H]1[C@@H](NC(=O)C[C@@H](CCCCCCCCCCC)OC(=O)CCCCCCCCCCC)[C@H](OC[C@H]2O[C@H](OP(=O)([O-])[O-])[C@H](NC(=O)C[C@H](O)CCCCCCCCCCC)[C@@H](OC(=O)C[C@H](O)CCCCCCCCCCC)[C@@H]2O)O[C@H](CO[C@]2(C(=O)[O-])C[C@@H](O[C@]3(C(=O)[O-])C[C@@H](O)[C@@H](O)[C@@H]([C@H](O)CO)O3)[C@@H](O[C@H]3O[C@H]([C@@H](O)CO)[C@@H](OP(=O)([O-])[O-])[C@H](O[C@@H]4O[C@H]([C@H](O)CO)[C@@H](O)[C@H](O[C@H]5O[C@H](CO)[C@@H](O)[C@H](O)[C@H]5O)[C@@H]4O)[C@@H]3O)[C@@H]([C@H](O)CO)O2)[C@H]1OP(=O)([O-])[O-]; InChIKey GBPUUSBSBGYHGL-BHDWKBLFSA-F

MetaCyc CPD0-933

Formed in:
- ATP + glucosyl-(heptosyl)2-Kdo2-lipid A <=> ADP + H+ + glucosyl-(heptosyl)2-Kdo2-lipid A-phosphate (rxn26106, EC 2.7.1.-)
Consumed in:
- ADP-L-glycero-D-manno-heptose + glucosyl-(heptosyl)2-Kdo2-lipid A-phosphate <=> ADP + H+ + glucosyl-(heptosyl)3-Kdo2-lipid A-phosphate (rxn26108, EC 2.4.-.-)